MNXR130434: beta-lactamase

Reaction: deacetylcephalosporin C + H2O = Substituted beta-amino acid
Not balanced or not checked.
Compounds:
- deacetylcephalosporin C (MNXM1081; chebi:58366), C14H18N3O7S, charge -1, SMILES [NH3+][C@H](CCCC(=O)N[C@@H]1C(=O)N2C(C(=O)[O-])=C(CO)CS[C@H]12)C(=O)[O-]
- H2O (WATER; mnx:WATER), H2O, charge 0, SMILES [H]O[H]
- Substituted beta-amino acid (MNXM740674; sabiorkM:6865)
EC numbers: 3.5.2.6 (beta-lactamase)

The same reaction in each source database:
- SABIO-RK 11349: H2O + Deacetylcephalosporin C = Substituted beta-amino acid
